RHEA:29783: L-cysteine(in) + ATP + H2O = L-cysteine(out) + ADP + phosphate + H(+)

Left side:
- L-cysteine [L-cysteine zwitterion] (inside): CHEBI:35235; formula C3H7NO2S, charge 0; SMILES [NH3+][C@@H](CS)C(=O)[O-]
- ATP [ATP(4−)]: CHEBI:30616; formula C10H12N5O13P3, charge -4; SMILES Nc1ncnc2c1ncn2[C@@H]1O[C@H](COP(=O)([O-])OP(=O)([O-])OP(=O)([O-])[O-])[C@@H](O)[C@H]1O
- H2O [water]: CHEBI:15377; formula H2O, charge 0; SMILES O
Right side:
- L-cysteine [L-cysteine zwitterion] (outside): CHEBI:35235; formula C3H7NO2S, charge 0; SMILES [NH3+][C@@H](CS)C(=O)[O-]
- ADP [ADP(3−)]: CHEBI:456216; formula C10H12N5O10P2, charge -3; SMILES Nc1ncnc2c1ncn2[C@@H]1O[C@H](COP(=O)([O-])OP(=O)([O-])[O-])[C@@H](O)[C@H]1O
- phosphate [hydrogenphosphate]: CHEBI:43474; formula HO4P, charge -2; SMILES O=P([O-])([O-])O
- H(+) [hydron]: CHEBI:15378; formula H, charge 1; SMILES [H+]
Reaction SMILES (left to right): [NH3+][C@@H](CS)C(=O)[O-].NC1=NC=NC2=C1N=CN2[C@@H]1O[C@H](COP(=O)([O-])OP(=O)([O-])OP(=O)([O-])[O-])[C@@H](O)[C@H]1O.[H]O[H]>>[NH3+][C@@H](CS)C(=O)[O-].NC1=NC=NC2=C1N=CN2[C@@H]1O[C@H](COP(=O)([O-])OP(=O)([O-])[O-])[C@@H](O)[C@H]1O.O=P([O-])([O-])O.[H+]
Status: approved, transport across a membrane, chemically balanced.
Gene Ontology function: GO:0033230 ABC-type L-cysteine transporter activity
Cross-references: EcoCyc RXN0-3; MetaCyc RXN0-3

Enzymes curated in Swiss-Prot (6 proteins, 3 organisms):
- Escherichia coli (strain K12): cydC, Glutathione/L-cysteine transport system ATP-binding/permease protein CydC (P23886; physiological direction left-to-right; experimental; PMID:12393891); cydD, Glutathione/L-cysteine transport system ATP-binding/permease protein CydD (P29018; physiological direction left-to-right; experimental; PMID:12393891)
- Bacillus subtilis (strain 168): cydC, Glutathione/L-cysteine transport system ATP-binding/permease protein CydC (P94366; physiological direction left-to-right; by similarity); cydD, Glutathione/L-cysteine transport system ATP-binding/permease protein CydD (P94367; physiological direction left-to-right; by similarity)
- Haemophilus influenzae (strain ATCC 51907 / DSM 11121 / KW20 / Rd): cydC, Glutathione/L-cysteine transport system ATP-binding/permease protein CydC (P45081; physiological direction left-to-right; by similarity); cydD, Glutathione/L-cysteine transport system ATP-binding/permease protein CydD (P45082; physiological direction left-to-right; by similarity)

Literature: PMID:12393891
